periplasmic NAD degradation
GO-CAM causal activity model. Organism: Saccharomyces cerevisiae S288C.
Gene products: NPY1, SMN1

Activities:
1. NADH pyrophosphatase activity, enabled by NPY1 [GO_REF:0000123]
   water + NAD(1-) => NMN(-) + hydron + adenosine 5'-monophosphate(2-) [GO_REF:0000123]
   occurs in: cytosol [GO_REF:0000123]
   part of: NAD+ catabolic process [GO_REF:0000123]

2. , enabled by SMN1 [GO_REF:0000123]
   water + adenosine 5'-monophosphate(2-) => adenosine + hydrogenphosphate [GO_REF:0000123]
   occurs in: cytosol [GO_REF:0000123]
   part of: NAD+ catabolic process [GO_REF:0000123]